TYRP1 (Homo sapiens): relations recorded in Recon X
Pathway Commons derived these pairs by rule from the database's reactions. Any PMIDs belong to those reactions, and may not test the pair.

TYRP1 catalyses a step that follows the step catalysed by DCT [PMID 1537333, 8048919, 8148378, 8306979, 9434945, 11171088 and 2 more].
TYRP1 controls consumption of 5,6-dihydroxyindole-2-carboxylate [PMID 9434945, 11171088, 16704458, 25093188].
TYRP1 controls production of Melanin [PMID 9434945].